EC 1.14.14.165: indole-3-carbonyl nitrile 4-hydroxylase

Other names: CYP82C2
Class: Oxidoreductases (EC 1.-.-.-) > Acting on paired donors, with incorporation or reduction of molecular oxygen. The oxygen incorporated need not be derived from O2 (EC 1.14.-.-) > With reduced flavin or flavoprotein as one donor, and incorporation of one atom of oxygen (EC 1.14.14.-)
Reaction catalysed:
- indole-3-carbonyl nitrile + reduced [NADPH--hemoprotein reductase] + O2 = 4-hydroxy-indole-3-carbonyl nitrile + oxidized [NADPH--hemoprotein reductase] + H2O + H(+)
Rhea reactions: indole-3-carbonyl nitrile + reduced [NADPH--hemoprotein reductase] + O2 = 4-hydroxy-indole-3-carbonyl nitrile + oxidized [NADPH--hemoprotein reductase] + H2O + H(+) (RHEA:57864)
Comments:
- A cytochrome P450 (heme-thiolate) protein characterized from the plant Arabidopsis thaliana.
- Involved in biosynthesis of small cyanogenic compounds that take part in pathogen defense.
- The enzyme also catalyzes the 5-hydroxylation of xanthotoxin.
Cofactors recorded on its proteins: heme (1)

Swiss-Prot proteins (1 in 1 organisms):
- Arabidopsis thaliana (Mouse-ear cress): CYP82C2 (O49394)
